Reactions recorded in ECMDB (Escherichia coli K-12 MG1655)

Siroheme + 2 Hydrogen ion <=> Fe2+ + Sirohydrochlorin (R02864)
S-Adenosylmethioninamine + Spermidine <=> 5'-Methylthioadenosine + Spermine (R02869)
Cellulose + Water <=> Cellulose + Cellobiose (R02886)
Cellulose + Water <=> Cellulose + b-D-Glucose (R02887)
UDP-Glucose + Cellulose <=> Uridine 5'-diphosphate + Cellulose (R02889)
2 PG(14:1(7Z)/14:1(7Z)) <=> cardiolipin (tetratetradec-7-enoyl, n-C14:1) + Glycerol (PMID 21988831)
Adenosine triphosphate + L-Tyrosine + tRNA(Tyr) <=> Adenosine monophosphate + Pyrophosphate + L-Tyrosyl-tRNA(Tyr) (R02918)
Creatinine + Water <=> N-Methylhydantoin + Ammonia (R02922)
Melibiitol + Water <=> Sorbitol + D-Galactose (R02926)
(S)-Ureidoglycolic acid + NADP <=> Oxalureate + NADPH + Hydrogen ion (R02936)
Adenosine triphosphate + Pantetheine <=> ADP + Pantetheine 4'-phosphate (R02971)
Nicotinic acid adenine dinucleotide + Water <=> Adenosine monophosphate + Nicotinamide ribotide (R03004)
Adenosine triphosphate + Nicotinamide ribotide <=> Pyrophosphate + Nicotinic acid adenine dinucleotide (R03005)
L-Histidinol + NAD <=> L-Histidinal + NADH + Hydrogen ion (R03012)
2 PG(18:0/18:0) <=> cardiolipin (tetraoctadecanoyl, n-C18:0) + Glycerol (PMID 21988831)
Adenosine triphosphate + L-Rhamnulose <=> ADP + L-Rhamnulose 1-phosphate (R03014)
Adenosine triphosphate + Pantothenic acid <=> ADP + D-4'-Phosphopantothenate (R03018)
Nitrophenylphosphate + Water <=> 4-Nitrophenol + Phosphate (R03024)
(S)-3-Hydroxybutanoyl-CoA <=> Crotonoyl-CoA + Water (R03026)
Adenosine triphosphate + Pantetheine 4'-phosphate <=> Pyrophosphate + Dephospho-CoA (R03035)
Adenosine triphosphate + L-Alanine + tRNA(Ala) <=> Adenosine monophosphate + Pyrophosphate + L-Alanyl-tRNA (R03038)
3-Hydroxypropionyl-CoA <=> Acrylyl-CoA + Water (R03045)
2-Acetolactate + Thiamine pyrophosphate <=> 2-(a-Hydroxyethyl)thiamine diphosphate + Pyruvic acid (R03050)
2-Acetolactate + NADPH + Hydrogen ion <=> 2,3-Dihydroxyisovaleric acid + NADP (R03051)
Dihydrothymine + Water <=> Ureidoisobutyric acid (R03055)
6-Hydroxymethyl dihydropterin + p-Aminobenzoic acid <=> 7,8-Dihydropteroic acid + Water (R03066)
2-amino-4-hydroxy-6-hydroxymethyl-7,8-dihydropteridine diphosphate + p-Aminobenzoic acid + (2-amino-4-hydroxy-7,8-dihydropteridin-6-yl)methyl diphosphate <=> Pyrophosphate + 7,8-Dihydropteroic acid (R03067)
3-Mercaptopyruvic acid + Sulfite <=> Thiosulfate + Pyruvic acid (R03105)
Hydrogen cyanide + 3-Mercaptopyruvic acid <=> Thiocyanate + Pyruvic acid (R03106)
O-Acetylserine + Thiosulfate <=> Cysteine-S-sulfate + Acetic acid (R03132)
1,3-Diaminopropane + Oxygen + Water <=> 3-Aminopropionaldehyde + Ammonia + Hydrogen peroxide (R03139)
Pyruvic acid + Ubiquinone-1 + Water <=> Acetic acid + Ubiquinol-8 + Carbon dioxide (R03145)
Adenosine triphosphate + 7,8-Diaminononanoate + Carbon dioxide <=> ADP + Phosphate + Dethiobiotin (R03182)
UDP-N-Acetylmuraminate + NAD <=> UDP-N-Acetyl-3-(1-carboxyvinyl)-D-glucosamine + NADH + Hydrogen ion (R03191)
UDP-N-Acetylmuraminate + NADP <=> UDP-N-Acetyl-3-(1-carboxyvinyl)-D-glucosamine + NADPH + Hydrogen ion (R03192)
Adenosine triphosphate + UDP-N-Acetylmuraminate + L-Alanine <=> ADP + Phosphate + UDP-N-Acetylmuramoyl-L-alanine (R03193)
2 S-Adenosylmethionine + Uroporphyrinogen III <=> 2 S-Adenosylhomocysteine + Precorrin 2 (R03194)
Uroporphyrinogen III <=> Coproporphyrin III + 4 Carbon dioxide (R03197)
6-Carboxyhexanoyl-CoA + L-Alanine + Pimeloyl-[acyl-carrier protein] <=> 8-Amino-7-oxononanoate + Coenzyme A + Carbon dioxide + Acyl-carrier protein (R03210)
o-acetyl-l-homoserine + L-Cysteine <=> L-Cystathionine + Acetic acid (R03217)
Coproporphyrin III + Oxygen <=> Protoporphyrinogen IX + 2 Carbon dioxide + 2 Water (R03220)
2-Methyl-4-amino-5-hydroxymethylpyrimidine diphosphate + 4-Methyl-5-(2-phosphoethyl)-thiazole <=> Pyrophosphate + Thiamine monophosphate (R03223)
Protein N(pi)-phospho-L-histidine + D-Fructose <=> Protein histidine + Fructose 1-phosphate (R03232)
D-Tagatose 6-phosphate + Adenosine triphosphate <=> D-Tagatose 1,6-bisphosphate + ADP (R03236)
Cytidine triphosphate + D-Tagatose 6-phosphate <=> CDP + D-Tagatose 1,6-bisphosphate (R03237)
Uridine triphosphate + D-Tagatose 6-phosphate <=> Uridine 5'-diphosphate + D-Tagatose 1,6-bisphosphate (R03238)
Inosine triphosphate + D-Tagatose 6-phosphate <=> IDP + D-Tagatose 1,6-bisphosphate (R03239)
Fructose 6-phosphate <=> Dihydroxyacetone + D-Glyceraldehyde 3-phosphate (PMID 22102590, 21988831)
Adenosine triphosphate + L-Fuculose <=> ADP + L-Fuculose 1-phosphate (R03241)
Histidinol phosphate + alpha-Ketoglutarate <=> Imidazole acetol-phosphate + L-Glutamate (R03243)
L-Ribulose 5-phosphate <=> L-Xylulose 5-phosphate (R03244)
3-Deoxy-D-manno-octulosonate 8-phosphate + Phosphate <=> Phosphoenolpyruvic acid + D-Arabinose 5-phosphate + Water (R03254)
O-Succinyl-L-homoserine + L-Cysteine <=> L-Cystathionine + Succinic acid (R03260)
4-Phosphopantothenoylcysteine <=> Pantetheine 4'-phosphate + Carbon dioxide (R03269)
2-(a-Hydroxyethyl)thiamine diphosphate + Enzyme N6-(lipoyl)lysine <=> [Dihydrolipoyllysine-residue acetyltransferase] S-acetyldihydrolipoyllysine + Thiamine pyrophosphate (R03270)
(S)-3-Hydroxybutanoyl-CoA <=> 3-Hydroxybutyryl-CoA (R03276)
Tartronate semialdehyde + Pyruvic acid <=> 2-Dehydro-3-deoxy-D-glucarate (R03277; PMID 22102590)
Hydroxyproline + NAD <=> Pyrroline hydroxycarboxylic acid + NADH + Hydrogen ion (R03291)
Hydroxyproline + NADP <=> Pyrroline hydroxycarboxylic acid + NADPH + Hydrogen ion (R03293)
L-Glutamic-gamma-semialdehyde + Phosphate + NADP <=> L-Glutamyl 5-phosphate + NADPH + Hydrogen ion + L-Glutamic acid 5-phosphate (R03313)